Data on one enzyme class from the literature (BRENDA) (part 1 of 11)
Reaction and mechanism in Homo sapiens: S-(hydroxymethyl)glutathione + NAD(P)+ = S-formylglutathione + NAD(P)H + H+ (random sequential mechanism) [Uotila 1979b]; S-(hydroxymethyl)glutathione + NAD(P)+ = S-formylglutathione + NAD(P)H + H+ (random bi-bi mechanism for oxidation of S-hydroxymethylglutathione and 12-hydroxydodecanoic acid) [Sanghani 2000]
Natural substrates and products in Homo sapiens: the enzyme plays an important role in the metabolism of glutathione adducts such as S-(hydroxymethyl)glutathione and S-nitrosoglutathione [Sanghani 2002b]; S-(hydroxymethyl)glutathione + NAD+ -> S-formylglutathione + NADH + H+ (the enzyme plays an important role in the formaldehyde detoxification and reduction of the nitric oxide metabolite) [Sanghani 2003]; formaldehyde + glutathione + NAD+ -> S-formylglutathione + NADH + H+ (the enzyme activity in increased in livers from cancer patients independent of alcohol drinking or nondrinking, with no significant differences between primary and metastatic tumors) [Jelski 2008]; 12-hydroxydodecanoic acid + glutathione + NAD+ -> S-(11-carboxy)undecanyl-glutathione + NADH + H+ (best substrate for ADH3) [Staab 2008b]; formaldehyde + NAD+ + glutathione -> S-formylglutathione + NADH (multifunctional enzyme, ADH3 constitutes a key enzyme in the detoxification of endogenous and exogenous formaldehyde, formaldehyde is released during intracellular metabolism of endogenous compounds or xenobiotics, expression of ADH3 might thus fulfill a protective role against DNA damage resulting from formaldehyde sources, ADH3 itself catalyzes oxidative reactions which produce NADH, most importantly the oxidation of formaldehyde) [Staab 2008b]; S-(hydroxymethyl)glutathione + NAD(P)+ -> S-formylglutathione + NAD(P)H + H+ (multifunctional enzyme, large active site pocket of enzyme entails special substrate specificities: short-chain alcohols are poor substrates, while medium-chain alcohols and particularly the glutathione adducts S-hydroxymethylglutathioneand S-nitrosoglutathione are efficiently converted, universal presence and structural conservation imply that ADH3 performs essential housekeeping functions in living organisms) [Staab 2008b]; S-nitrosoglutathione + NADH + H+ -> S-amino-L-glutathione + NAD+ + ? (ADH3 can affect the transnitrosation equilibrium between S-nitrosoglutathione and S-nitrosated proteins, arguing for an important role in NO homeostasis) [Staab 2008b]; S-nitrosoglutathione + NADH + H+ => GSSG + hydroxylamine + NAD+ [Fontana 2019]; S-nitrosoglutathione + NADH + H+ => GSSG + ammonia + NAD+ [Barnett 2018]
Substrates and products in Homo sapiens: formaldehyde + glutathione + NAD+ -> S-formylglutathione + NADH + H+ [Yang 1997, Estonius 1994, Goodman 1971, Uotila 1979b]; 3-ethoxy-2-hydroxybutyraldehyde + glutathione + NAD+ -> S-(3-ethoxy-2-hydroxybutyryl)-glutathione + NADH + H+ (weak activity) [Uotila 1981]; formaldehyde + glutathione + NAD+ -> S-formylglutathione + NADH + H+ (at pH 8 the rate of the reverse reaction with S-formylglutathione and NADH is about the same as that of the forward reaction with formaldehyde, glutathione and NAD+. At pH 5.7 the rate of the reverse reaction with S-formylglutathione and NADH is 3.9times and with S-formylglutathione and NADPH 2.0times, that of the forward reaction rate with NAD+ at pH 8.0) [Uotila 1981]; formaldehyde + glutathione + NAD+ <=> S-formylglutathione + NADH + H+ (at pH 8 the rate of the reverse reaction with S-formylglutathione and NADH is about the same as that of the forward reaction with formaldehyde, glutathione and NAD+. At pH 5.7 the rate of the reverse reaction with S-formylglutathione and NADH is 3.9times and with S-formylglutathione and NADPH 2.0times, that of the forward reaction rate with NAD+ at pH 8.0) [Uotila 1981]; formaldehyde + glutathione + NADP+ <=> S-formylglutathione + NADPH + H+ [Uotila 1981, Uotila 1974]; glyoxal + glutathione + NAD+ -> S-oxoacetylglutathione + NADH (weak activity) [Uotila 1981]; hydroxypyruvaldehyde + glutathione + NAD+ -> S-hydroxypyruvylglutathione + NADH (weak activity) [Uotila 1981]; methylglyoxal + glutathione + NAD+ -> S-pyruvylglutathione + NADH (85% of the activity with formaldehyde) [Uotila 1981]; S-formylglutathione + NADH <=> formaldehyde + glutathione + NAD+ [Uotila 1981, Uotila 1980, Uotila 1974]; S-formylglutathione + NADPH <=> formaldehyde + glutathione + NADP+ [Uotila 1981, Uotila 1974]; S-pyruvylglutathione + NADH -> methylglyoxal + glutathione + NAD+ [Uotila 1981]; formaldehyde + glutathione + NAD+ <=> S-formylglutathione + NADH + H+ [Uotila 1980, Uotila 1974, Staab 2008a]; formaldehyde + glutathione + 3-acetylpyridine-adenine dinucleotide -> S-formylglutathione + ? [Uotila 1979b]; formaldehyde + glutathione + nicotinamide-hypoxanthine dinucleotide -> S-formylglutathione + ? [Uotila 1979b]; formaldehyde + glutathione + thio-NAD+ -> S-formylglutathione + thio-NADH [Uotila 1979b]; formaldehyde + glutathione + NAD+ -> S-formylglutathione + NADH + H+ (the true substrate is a hemimercaptal, S-hydroxymethylglutathione, spontaneously formed from formaldehyde and glutathione) [Fernandez 1997, Sanghani 2000]
Substrates and products in Homo sapiens: formaldehyde + S-hydroxymethyl glutathione + NAD+ -> ? [Fernandez 1997]; 3-ethoxy-2-hydroxybutyraldehyde + glutathione + NAD+ -> S-(3-ethoxy-2-hydroxybutyryl)-glutathione + NADH + H+ [Uotila 1974]; glyoxal + glutathione + NAD+ -> S-oxoacetylglutathione + NADH [Uotila 1974]; hydroxypyruvaldehyde + glutathione + NAD+ -> S-hydroxypyruvylglutathione + NADH [Uotila 1974]; methylglyoxal + glutathione + NAD+ -> S-pyruvylglutathione + NADH [Uotila 1974]; pyruvylglutathione + NADH + H+ <=> methylglyoxal + NAD+ [Uotila 1974]; 12-hydroxydodedecanoic acid + glutathione + NAD+ -> 12-oxododecanoic acid + ? [Sanghani 2000]; 12-hydroxydodecanoic acid + glutathione + NAD+ -> S-(11-carboxy)undecanyl-glutathione + NADH + H+ [Sanghani 2002a]; 12-hydroxydodecanoic acid + NAD+ -> ? + NADH [Sanghani 2006]; S-hydroxymethylglutathione + NAD+ -> S-formylglutathione + NADH + H+ [Sanghani 2006]; S-nitrosoglutathione + NADH -> GSH + NAD+ + NO [Sanghani 2006]; formaldehyde + glutathione + NAD+ -> S-formylglutathione + NADH + H+ (the true substrate is S-hydroxymethylglutathione, spontaneously formed from formaldehyde and glutathione) [Jelski 2008]; n-octanol + NAD+ -> n-octanal + NADH [Jelski 2007]; S-hydroxymethylglutathione + NAD+ <=> S-formylglutathione + NADH + H+ [Staab 2008a]; S-nitrosoglutathione + NADH + H+ <=> S-amino-L-glutathione + NAD+ + ? [Staab 2008a]; S-nitrosoglutathione + NADH + H+ -> ? [Staab 2008b, Que 2009, Staab 2009, Sanghani 2009]; S-nitrosoglutathione + NAD(P)H + H+ -> ? [Bateman 2008]; S-nitrosoglutathione (GSNO) binding to Lys188, Gly321, and Lys323. In the presence of glutathione (GSH), N-hydroxysulfenamido glutathione is converted to hydroxylamine and glutathione disulfide (GSSG) [Fontana 2019]
Cofactors in Homo sapiens: NAD+ (His47 may function both as a catalytic base for proton transfer and in the binding of the adenosine phosphate of NAD(H)) [Yang 1997]; NAD+ [Estonius 1994, Goodman 1971, Uotila 1981, Uotila 1980, Uotila 1979b, Fernandez 1997, Uotila 1974, Sanghani 2000, Sanghani 2002a, Sanghani 2003, Sanghani 2006, Jelski 2008, Jelski 2007, Staab 2008a, Fontana 2019]; NADP+ (no activity with NADP+) [Goodman 1971]; NADH [Uotila 1981, Uotila 1980, Uotila 1974, Staab 2008b, Que 2009, Staab 2009, Bateman 2008, Sanghani 2009, Fontana 2019, Barnett 2018]; NADP+ (at pH 8 the Km-value is about 1000times greater than that for NAD+. At pH 6 NADP+ is used better but this reaction appears to be without physiological significance) [Uotila 1981]; NADPH [Uotila 1981, Uotila 1974]; 3-acetylpyridine adenine dinucleotide (can substitute for beta-NAD+) [Uotila 1979b]; nicotinamide hypoxanthine dinucleotide (can substitute for beta-NAD+) [Uotila 1979b]; thio-NAD+ (can substitute for beta-NAD+) [Uotila 1979b]; NADPH (CBR1 is a NADPH-dependent S-nitrosoglutathione reducing enzyme) [Bateman 2008]
Metals and ions in Homo sapiens: Zinc (contains a catalytic zinc ion) [Yang 1997]; contains metal [Goodman 1971]; Zinc (zinc-dependent enzyme) [Sanghani 2000]; Zinc (mettaloenzyme) [Sanghani 2002a]; Zinc (in the ternary complex with S-(hydroxymethyl)glutathione and the reduced coenzyme the active site zinc has a tetrahedral coordination environment with Cys44, His66 and Cys173 as the protein ligands in addition to S-(hydroxymethy)glutathione) [Sanghani 2002b]; Zinc (contains zinc at the active site) [Sanghani 2003]; Zn2+ (2 atoms are included in each 40 kDa subunit, while one of the zinc ions is considered to serve a structural function only, the other zinc ion functions as a Lewis acid and activates the substrate in the active site, which is located in a cleft between the catalytic and the coenzyme binding domain) [Staab 2008b]; Zinc (for glutathione-derived ADH3 ligands, a nucleophilic group in coordination distance of the active site zinc is imperative for efficient binding) [Staab 2009]; Zn2+ (required) [Fontana 2019]
Activators (+) in Homo sapiens: pyrazole (no effect) [Goodman 1971]; formaldehyde (in the presence of NAD+ and initial absence of NADH, ADH3-mediated S-nitrosoglutathione reduction is triggered by the presence of formaldehyde) [Staab 2008a]; NADH (increasing intracellular NADH levels are likely to trigger S-nitrosoglutathione reduction) [Staab 2008b]; S-nitrosoglutathione (i.e. GSNO, kinetic activation of GSNOR by its substrate S-nitrosoglutathione (GSNO). Enzyme GSNOR kinetic analysis data results in nonhyperbolic behavior that was successfully accommodated by the Hill-Langmuir equation with a Hill coex0ecient of +1.75, indicating that the substrate, GSNO, is acting as a positive allosteric affector. GSNO activates GSNOR by binding to an allosteric site comprised of the residues Asn185, Lys188, Gly321, and Lys323) [Fontana 2019]
Inhibitors (-) in Homo sapiens: ADP-ribose [Uotila 1981]; Alpha-NAD+ [Uotila 1981]; Hg2+ [Uotila 1981]; NAD+ (competitive, nonlinear inhibitor, when the concentration of NADH varies at constant S-formylglutathione concentration, noncompetitive inhibitor when the concentration of S-formylglutathione is varied at constant NADH concentration) [Uotila 1981]; p-hydroxymercuribenzoate [Uotila 1981]; NADH (competitive with NAD+) [Uotila 1980]; ADP-ribose (competitive with respect to beta-NAD+ and non-competitive with glutathione) [Uotila 1979b]; Alpha-NAD+ (competitive with respect to beta-NAD+ and non-competitive with glutathione) [Uotila 1979b]; AgNO3 (NADH protects more effectively than NAD+) [Uotila 1974]; formaldehyde [Uotila 1974]; Hg2+ (NADH protects more effectively than NAD+) [Uotila 1974]; iodoacetate (NADH protects more effectively than NAD+) [Uotila 1974]; methylglyoxal [Uotila 1974]; NAD+ (inhibits reverse reaction with NAD+ or NADP+) [Uotila 1974]; NADH (inhibits reaction with formaldehyde, glutathione and NAD+) [Uotila 1974]; NADPH (inhibits reaction with formaldehyde, glutathione and NAD+) [Uotila 1974]; S-formylglutathione (inhibits reaction with formaldehyde, glutathione and NAD+) [Uotila 1974]; 12-oxododecanoic acid (substrate inhibition) [Sanghani 2000]; NAD+ (product inhibition) [Sanghani 2000]; NADH (product inhibition) [Sanghani 2000]; dodecanoic acid [Sanghani 2002a, Sanghani 2006]; 4-Methylpyrazole (low sensitivity towards the potent inhibitor of alcohol dehydrogenase 1 enzymes) [Staab 2008b]; dodecanoic acid (inhibits ADH3 irrespective of substrate) [Staab 2008b]; it is unclear whether activation or inhibition by fatty acids is of physiological importance [Staab 2008b]; decanedioic acid (sebacic acid) [Staab 2009]; Decanoic acid (capric acid) [Staab 2009]; dodecanedioic acid (most efficient inhibitor) [Staab 2009]; dodecanoic acid (lauric acid, most efficient inhibitor, competitively inhibits) [Staab 2009]; glutathione [Staab 2009]; GSSG [Staab 2009]; not inhibited by 0.4 mM 2-aminodecanoic acid and 10 mM glutathionesulfonic acid [Staab 2009]; Nonanoic acid (pelargonic acid) [Staab 2009]; octanoic acid (caprylic acid) [Staab 2009]; S-acetamidoglutathione [Staab 2009]; S-Methylglutathione [Staab 2009]; Tridecanoic acid (tridecylic acid) [Staab 2009]; Undecanoic acid (undecylic acid, most efficient inhibitor) [Staab 2009]; 3-(1-tert-butyl-4-amino-1H-indazol-3-yl)phenol (CBR1 inhibitor, does not inhibit NADH-dependent S-nitrosoglutathione reduction) [Bateman 2008]
Inhibitors (-) in Homo sapiens: 3-[1-(4-acetylphenyl)-5-phenyl-1H-pyrrol-2-yl]propanoic acid (exhibits noncompetitive or uncompetitive inhibition against varied concentrations of S-nitrosoglutathione or NADH) [Sanghani 2009]; 4-([2-[(2-cyanobenzyl)sulfanyl]-4-oxothieno[3,2-d]pyrimidin-3(4H)-yl]methyl)benzoic acid (exhibits noncompetitive or uncompetitive inhibition against varied concentrations of S-nitrosoglutathione or NADH) [Sanghani 2009]; 5-chloro-3-[2-[(4-ethoxyphenyl)(ethyl)amino]-2-oxoethyl]-1H-indole-2-carboxylic acid (exhibits noncompetitive or uncompetitive inhibition against varied concentrations of S-nitrosoglutathione or NADH) [Sanghani 2009]; dodecanoic acid (noncompetitive inhibition) [Sanghani 2009]; 3-(5-(4-(1H-imidazol-1-yl) phenyl)-1-(4-carbamoyl-2-methylphenyl)-1H-pyrrol-2-yl) propionic acid (N6022, a commercial potent and specific inhibitor of GSNOR) [Barnett 2018]
Ki in Homo sapiens: 0.148 mM for dodecanoic acid (wild type enzyme) [Sanghani 2006]; 0.161 mM for dodecanoic acid (mutant R368L) [Sanghani 2006]; 0.617 mM for dodecanoic acid (mutant E67L) [Sanghani 2006]; 0.173 mM for dodecanedioic acid (inhibition of S-nitrosoglutathione reduction) [Staab 2009]; 0.177 mM for dodecanoic acid (inhibition of S-nitrosoglutathione reduction) [Staab 2009]; 0.19 mM for Undecanoic acid (inhibition of S-nitrosoglutathione reduction) [Staab 2009]; 0.224 mM for Tridecanoic acid (inhibition of S-nitrosoglutathione reduction) [Staab 2009]; 0.231 mM for Decanoic acid (inhibition of S-nitrosoglutathione reduction) [Staab 2009]; 0.437 mM for decanedioic acid (inhibition of S-nitrosoglutathione reduction) [Staab 2009]; 0.621 mM for Nonanoic acid (inhibition of S-nitrosoglutathione reduction) [Staab 2009]; 0.909 mM for octanoic acid (inhibition of S-nitrosoglutathione reduction) [Staab 2009]; 6.1 mM for S-acetamidoglutathione (inhibition of S-nitrosoglutathione reduction) [Staab 2009]; 15 mM for S-Methylglutathione (inhibition of S-nitrosoglutathione reduction) [Staab 2009]; 21 mM for glutathione (inhibition of S-nitrosoglutathione reduction) [Staab 2009]; 50 mM for GSSG (with 10 and 20 mM, inhibition of S-nitrosoglutathione reduction) [Staab 2009]
KM in Homo sapiens: 0.007 mM for NAD+ [Goodman 1971]; 0.0087 mM for formaldehyde [Goodman 1971]; 0.0042 mM for NADH (pH 5.7) [Uotila 1981, Uotila 1974]; 0.008 mM for glutathione (pH 8) [Uotila 1981]; 0.009 mM for formaldehyde (pH 8) [Uotila 1981]; 0.045 mM for NADPH (pH 5.7) [Uotila 1981, Uotila 1974]; 0.3 mM for S-formylglutathione (pH 5.7, with NADH as cofactor) [Uotila 1981, Uotila 1974]; 0.0048 mM for beta-NAD+ [Uotila 1979b]; 0.0301 mM for thio-NAD+ [Uotila 1979b]; 0.0352 mM for nicotinamide-hypoxanthine dinucleotide [Uotila 1979b]; 0.0509 mM for 3-acetylpyridine-adenine dinucleotide [Uotila 1979b]; 0.0004 mM for S-hydroxymethyl glutathione [Fernandez 1997]; 0.0081 mM for glutathione (pH 8.0) [Uotila 1974]; 0.009 mM for NAD+ (pH 8.0) [Uotila 1974]; 0.0136 mM for NAD+ (pH 5.7) [Uotila 1974]; 0.016 mM for NADH (pH 8.0) [Uotila 1974]; 0.28 mM for S-formylglutathione (pH 5.7, with NADPH as cofactor) [Uotila 1974]; 0.57 mM for NADP+ (pH 5.7) [Uotila 1974]; 4 mM for pyruvylglutathione (pH 5.7, with NADH as cofactor) [Uotila 1974]; 9.5 mM for NADP+ (pH 8.0) [Uotila 1974]; 0.0002 mM for NADH (wild type enzyme, pH 7.5) [Sanghani 2006]; 0.0017 mM for S-hydroxymethylglutathione (wild type enzyme, pH 7.5, 30°C) [Sanghani 2006]; 0.0033 mM for NAD+ (wild type enzyme) [Sanghani 2006]; 0.0048 mM for S-nitrosoglutathione (wild type enzyme, pH 7.5, 25°C) [Sanghani 2006]; 0.0093 mM for NAD+ (wild type enzyme, pH 10) [Sanghani 2006]; 0.011 mM for NADH (mutant R368L, pH 7.5) [Sanghani 2006]; 0.0144 mM for NAD+ (mutant R368L, pH 7.5) [Sanghani 2006]; 0.038 mM for S-hydroxymethylglutathione (mutant R368L, pH 7.5, 30°C) [Sanghani 2006]; 0.041 mM for 12-Hydroxydodecanoic acid (wild type enzyme, pH 10) [Sanghani 2006]; 0.054 mM for NAD+ (mutant E67L, pH 10) [Sanghani 2006]; 0.116 mM for NAD+ (mutant E67L) [Sanghani 2006]; 0.16 mM for NAD+ (mutant R368L, pH 10) [Sanghani 2006]; 0.16 mM for 12-Hydroxydodecanoic acid (mutant R368L, pH 10) [Sanghani 2006]; 0.16 mM for S-nitrosoglutathione (mutant R368L, pH 7.5, 25°C) [Sanghani 2006]; 0.68 mM for 12-Hydroxydodecanoic acid (mutant E67L, pH 10) [Sanghani 2006]; 2.65 mM for S-hydroxymethylglutathione (mutant E67L, pH 7.5, 30°C) [Sanghani 2006]; 0.00012 mM for S-hydroxymethylglutathione (in 0.1 M potassium phosphate (pH 7.5), at 25°C) [Staab 2008a]; 0.0111 mM for S-nitrosoglutathione (in 0.1 M potassium phosphate (pH 7.5), at 25°C) [Staab 2008a]; 0.011 mM for S-nitrosoglutathione [Staab 2008b]; 0.0301 mM for S-nitrosoglutathione [Bateman 2008]
KM in Homo sapiens: enzyme GSNOR kinetic analysis data results in nonhyperbolic behavior that is successfully accommodated by the Hill-Langmuir equation with a Hill coefficient of +1.75, indicating that the substrate, GSNO, is acting as a positive allosteric affector. GSNOR Michaelis-Menten steady-state kinetics display allosteric behavior [Fontana 2019]; 0.0113 mM for S-nitrosoglutathione (wild-type enzyme, pH and temperature not specified in the publication) [Fontana 2019]; 0.0284 mM for S-nitrosoglutathione (mutant K188A, pH and temperature not specified in the publication) [Fontana 2019]
kcat in Homo sapiens: 3.33 s-1 for S-hydroxymethyl glutathione [Fernandez 1997]; 0.217 s-1 for 12-Hydroxydodecanoic acid [Sanghani 2000]; 0.217 s-1 for NAD+ (reaction with 12-hydroxydodecanoic acid) [Sanghani 2000]; 1.04 s-1 for NAD+ [Sanghani 2000]; 1.04 s-1 for S-hydroxymethyl glutathione [Sanghani 2000]; 0.92 s-1 for NAD+ (mutant E67L, pH 7.5) [Sanghani 2006]; 1.4 s-1 for S-hydroxymethylglutathione (mutant E67L, pH 7.5, 30°C) [Sanghani 2006]; 2.5 s-1 for NAD+ (wild type enzyme, pH 7.5) [Sanghani 2006]; 2.5 s-1 for S-hydroxymethylglutathione (wild type enzyme, pH 7.5, 30°C) [Sanghani 2006]; 15.3 s-1 for S-nitrosoglutathione (mutant R368L, pH 7.5, 25°C) [Sanghani 2006]; 16.7 s-1 for NAD+ (mutant R368L, pH 7.5) [Sanghani 2006]; 20 s-1 for S-hydroxymethylglutathione (mutant R368L, pH 7.5, 30°C) [Sanghani 2006]; 29.3 s-1 for S-nitrosoglutathione (wild type enzyme, pH 7.5, 25°C) [Sanghani 2006]; 34.5 s-1 for NADH (wild type enzyme, pH 7.5) [Sanghani 2006]; 203.3 s-1 for S-nitrosoglutathione (mutant R368L, pH 7.5, 25°C) [Sanghani 2006]; 230 s-1 for NADH (mutant R368L, pH 7.5) [Sanghani 2006]; 2.5 s-1 for S-hydroxymethylglutathione (in 0.1 M potassium phosphate (pH 7.5), at 25°C) [Staab 2008a]; 20 s-1 for S-nitrosoglutathione (in 0.1 M potassium phosphate (pH 7.5), at 25°C) [Staab 2008a]; 20 s-1 for S-nitrosoglutathione [Staab 2008b]; 72000 s-1 for S-nitrosoglutathione [Staab 2008b]; 7.5 s-1 for S-nitrosoglutathione [Bateman 2008]
kcat/KM in Homo sapiens: 1818 mM-1 s-1 for S-nitrosoglutathione [Staab 2008b]; 249.2 mM-1 s-1 for S-nitrosoglutathione [Bateman 2008]
Specific activity in Homo sapiens: 0.225 µmol/min/mg [Goodman 1971]; 3.17 µmol/min/mg [Uotila 1981]; 3.2 µmol/min/mg [Uotila 1974]; enzyme activities in livers from healthy individuals, cancer patients, including drinkers and nondrinkers, overview [Jelski 2008]; 0.00089 µmol/min/mg (activity in livers from healthy persons, drinkers and nondrinkers) [Jelski 2008]; 0.0012 µmol/min/mg (activity in livers from cancer patients, drinkers and nondrinkers) [Jelski 2008]; enzyme activities in pancreas from healthy individuals, cancer patients, including drinkers and nondrinkers, overview [Jelski 2007]; 0.00089 µmol/min/mg (activity in pancreas from healthy persons, drinkers and nondrinkers) [Jelski 2007]; 0.0012 µmol/min/mg (activity in pancreas from cancer patients, drinkers and nondrinkers) [Jelski 2007]; enzyme shows very poor activity towards ethanol, and the human enzyme exhibits non-hyperbolic kinetics with ethanol concentrations up to 3.5 M, at high ethanol concentration ADH3 displays positive cooperativity with ethanol (0.5-3.5 M) compatible with a contribution to first-pass metabolism in vivo, despite negligible activity with ethanol at lower concentrations [Staab 2008b]
Function in Homo sapiens: physiological function (ADH3 plays a minor role in hepatic alcohol metabolism) [Staab 2008b]; physiological function (GSNOR is an important regulator of airway S-nitrosothiol content and airways hyperresponsiveness in human asthma) [Que 2009]; physiological function (CBR1 may be involved in regulation of tissue levels of S-nitrosoglutathione, but inhibits ca. 30% of the NADPH-dependent activity) [Bateman 2008]; malfunction (the dysregulation of GSNOR expression is implicated in several organ system pathologies including respiratory, cardiovascular, hematologic, and neurologic, making GSNOR a primary target for pharmacological intervention) [Fontana 2019]; location of the GSNO allosteric domain comprising the residues Asn185, Lys188, Gly321, and Lys323 in the vicinity of the structural Zn2+-binding site, docking and molecular dynamics simulations utilizing the GSNOR crystal structure (PDB ID 3QJ5)as the template structure, HDX-MS data, overview [Fontana 2019]; physiological function (S-nitrosoglutathione reductase (GSNOR) is the central enzyme for regulating protein S-nitrosylation. GSNOR is a NAD+-dependent aldehyde dehydrogenase. It can also catalyze the NADH-coupled reduction of S-nitrosoglutathione (GSNO) to N-hydroxysulfenamido glutathione. In the presence of glutathione (GSH), N-hydroxysulfenamido glutathione is converted to hydroxylamine and glutathione disulfide (GSSG)) [Fontana 2019]; malfunction (increased expression of the reductase in preterm myometrium is associated with decreased total protein S-nitrosation. Global protein S-nitrosation is also diminished in spontaneously in labor preterm (sPTL). Blockade of S-nitrosoglutathione reductase relaxes sPTL tissue. Addition of NO donor to the actin motility assay attenuates force. Failure of soluble guanylyl cyclase (sGC) activation to mediate relaxation in sPTL tissues, together with the ability of NO to relax labor at term (TL), but not sPTL myometrium, suggests a unique pathway for NO-mediated relaxation in myometrium. Blockade of GSNOR activity relaxes term non-laboring (TNL) myometrium. GSNOR inhibition affects force, and force reduction may be consistent with S-nitrosations lowering the threshold for contractions until term) [Barnett 2018]; physiological function (S-nitrosoglutathione (GSNO) reductase (GSNOR) is the enzymatic regulator of endogenous S-nitrosoglutathione availability. GSNO alters actin-myosin motility. Effect of GSNO on protein S-nitrosation in human myometrium, overview) [Barnett 2018]
Expression in Homo sapiens: up-regulated (S-nitrosothiol content is decreased in asthmatic bronchoalveolar lavage compared with control bronchoalveolar lavage and correlates inversely with GSNOR expression in bronchoalveolar lavage cell lysates. GSNOR activity in bronchoalveolar lavage samples is significantly increased by 2fold in subjects with asthma compared with control subjects and correlates inversely with the provocative concentration of methacholine causing a 20% decrease in FEV(1)) [Que 2009]
Localisation in Homo sapiens: cytosol [Uotila 1974]; cytoplasm [Staab 2008b]; nucleus [Staab 2008b]; mitochondrion [Fontana 2019]
Source tissue in Homo sapiens: liver [Goodman 1971, Uotila 1981, Uotila 1980, Uotila 1979b, Uotila 1974, Staab 2008b]; brain [Uotila 1974, Staab 2008b]; liver (from healthy individuals, cancer patients, including drinkers and nondrinkers) [Jelski 2008]; pancreas (from healthy individuals, cancer patients, including drinkers and nondrinkers) [Jelski 2007]; lung [Staab 2008b]; ADH3 is expressed ubiquitously and with relatively little inter-tissue variation in mammals, in contrast to other ADHs [Staab 2008b]; bronchoalveolar lavage [Que 2009]; A-549 cell [Bateman 2008]; smooth muscle [Barnett 2018]; uterus (preterm and term myometrium) [Barnett 2018]; vascular smooth muscle [Barnett 2018]
Variants in Homo sapiens: D57L (considerable loss of formaldehyde dehydrogenase activity) [Estonius 1994]; D57L/Y93F (fall in ratio kcat/Km for hydroxymethylglutathione by a factor of 1250, alcohol dehydrogenase activity of the mutant has gained a characteristic class I property, complete inhibition by 4-methylpyrazole at concentrations only partially reducing the activity of the wild-type class III enzyme) [Estonius 1994]; T48A (enzyme has essentially no alcohol dehydrogenase activity but has some glutathione-dependent formaldehyde dehydrogenase activity) [Estonius 1994]; Y93F (decreased turnover number for substrates in general, inhibition of alcohol dehydrogenase activity by 4-methylpyrazole, which is not found in the wild-type enzyme) [Estonius 1994]; E67L (mutant in which Glu67 is substituted with Leu) [Sanghani 2006]; R368L (mutant in which Arg368 is substituted with Leu) [Sanghani 2006]; K188A (site-directed mutagenesis, the mutation results in the loss of allosteric behavior of the enzyme) [Fontana 2019]; K323A (site-directed mutagenesis, the mutation results in the loss of allosteric behavior of the enzyme) [Fontana 2019]
Subunits in Homo sapiens: the enzyme exists in a complex with other proteins or in a polymeric form until the ultimate steps in purification [Goodman 1971]; dimer (2 * 40000) [Staab 2008b]
Molecular weight in Homo sapiens: 90000 Da (gel filtration) [Goodman 1971]; 81400 Da (gel filtration) [Uotila 1974]; 40000 Da (2 * 40000) [Staab 2008b]
pH optimum in Homo sapiens: 7.6-8.8 [Goodman 1971]; 5.7 (reaction with S-formylglutathione and NADH) [Uotila 1981, Uotila 1974]; 8 (oxidation of formaldehyde) [Uotila 1981]; 6 (reaction with NADP+ as cofactor) [Uotila 1974]; 8 (reaction with NAD+ as cofactor) [Uotila 1974]; 8 (assay at) [Jelski 2008]; 9.6 (assay at) [Jelski 2007]; 7.5 (assay at) [Staab 2008b]
pH range in Homo sapiens: 6.5-9.5 (pH 6.5: about 70% of maximal activity, pH 9.5: about 80% of maximal activity) [Goodman 1971]
Temperature optimum in Homo sapiens: 25 °C (assay at) [Jelski 2008, Jelski 2007]; 37 °C (assay at) [Barnett 2018]
Thermal stability in Homo sapiens: 37 °C (15 min, without NADH, 40% loss of activity) [Uotila 1974]; 64 °C (15 min, in presence of NADH, 40% loss of activity) [Uotila 1974]; 68 °C (15 min, in presence of NADH, 80% loss of activity) [Uotila 1974]
Stability in Homo sapiens: NAD+ and NADH protect from denaturation by high temperatures, acid pH and storage at 0°C [Uotila 1981]; one freezing at -20°C results in full inactivation [Uotila 1974]; overnight dialysis to remove mercaptoethanol destroys 60% of its original activity [Uotila 1974]
Storage in Homo sapiens: 0-5°C, when EDTA and dithiothreitol are used throughout the purification procedure, stable for at least 3 weeks [Goodman 1971]; 0°C, half-life in absence of a stabilizer is a few h, in presence of 1 mM NAD+ or 40% v/v glycerol the half life is about 1 month, 0.5 mM NADH is even more effective [Uotila 1981]; -70°C, in presence of 2 mM mercaptoethanol, 50% loss of activity [Uotila 1974]; 0°C, 50% loss of activity after 1 month [Uotila 1974]
Crystal structure in Homo sapiens: crystal structure of the enzyme in a binary complex with NAD+(gamma) [Yang 1997]; sitting-drop vapor-diffusion method at 4°C from a 15-20 mg/ml enzyme solution equilibrated with 0.1 M potassium phosphate buffer pH 6.9-7.1, 0.1 mM ZnSO4, 1 mM dithiothreitol, 12-15% PEG8000. Binary complex with substrate 12-hydroxydodecanoic acid and a ternary complex with NAD+ and the inhibitor dodecanoic acid are determined at 2.0 and 2.3 A resolution by X-ray crystallography using the anomalous diffraction signal of zinc [Sanghani 2002a]; sitting-drop vapor diffusion at 4°C. A 15-20 mg/ml enzyme solution equilibrated with a mother liquor containing 0.1 M phosphate buffer, pH 7.1, 10 mM ZnSO4, 1 mM DTT, and 12-16% PEG 8000. Ternary complex with S-(hydroxymethyl)glutathione and the reduced coenzyme to 2.6 A resolution [Sanghani 2002b]; crystals of the binary complex with NAD(H) are grown by a sitting drop vapor diffusion method, where the apoenzyme is equilibrated with a 2 mM NAD+ containing crystallization buffer (0.1 M potassium phosphate, pH 7.1, 12-15% PEG8000, 2 mM DTT, 0.05 mM ZnSO4) [Sanghani 2003]; crystal structures of CBR1 in complex with NADP+ or a substrate mimic (3-(1-tert-butyl-4-amino-1H-indazol-3-yl)phenol) in complex with GSH and the catalytically inert GSH conjugate hydroxymethylglutathione, by vapor diffusion method by growth in the presence of 3-(1-tert-butyl-4-amino-1H-indazol-3-yl)phenol [Bateman 2008]
Cloning in Homo sapiens: expressed in Escherichia coli BL21 cells [Sanghani 2006]; expressed in Escherichia coli [Staab 2008a, Staab 2009, Sanghani 2009]; overexpressed in Escherichia coli [Bateman 2008]; gene ADH5, recombinant expression of His-tagged enzyme in Escherichia coli [Fontana 2019]
Purification in Homo sapiens: wild-type recombinant enzyme [Estonius 1994]; DE52 column chromatography, Q-Sepharose column chromatography and Sephacryl S-100HR column chromatography [Sanghani 2006]; Blue-Sepharose 6 column chromatography and Superdex 200 gel filtration [Staab 2008a]; to homogeneity in a three-step procedure [Staab 2009]; gel filtration [Bateman 2008]; recombinant His-tagged enzyme from Escherichia coli by nickel affinity chromatography and ultrafiltration [Fontana 2019]
Application in Homo sapiens: medicine (under asthmatic conditions, including lung epithelial cell damage, ADH3, GSH and NAD+ are likely to be present in the airway lining fluid, where inhalation of formaldehyde can then lead to rapid depletion of S-nitrosoglutathione, resulting in bronchoconstriction and enhanced airway hyperresponsivity) [Staab 2008b]

Enzyme: EC 1.1.1.284: S-(hydroxymethyl)glutathione dehydrogenase.
Synonyms: ADH III, ADH3, ADH4, ADH5, AdhC, alcohol dehydrogenase 3, alcohol dehydrogenase 5, alcohol dehydrogenase class III, alcohol dehydrogenase class-3, Alcohol dehydrogenase SFA, AN7632.2, AtGSNOR, c-ADH, carbonyl reductase 1, CBR1, class III ADH, class III alcohol dehydrogenase, dehydrogenase, formaldehyde, EC 1.2.1.1, FALDH, FDH, FLD, FldA, formaldehyde dehydrogenase, formaldehyde dehydrogenase (glutathione), formic dehydrogenase, FrxA, GD-FAlDH, GFD, glutathione (GSH)-dependent formaldehyde dehydrogenase, glutathione-dependent alcohol dehydrogenase, Glutathione-dependent formaldehyde dehydrogenase, GS-FDH, GSH-FDH, GSNO reductase, GSNO-R, GSNOR, GSNOR1, HMGSH dehydrogenase, HOT5, MGG_06011, NAD- and glutathione-dependent formaldehyde dehydrogenase, NAD-dependent formaldehyde dehydrogenase, NAD-linked formaldehyde dehydrogenase, NADH-GSNO oxidoreductase, nitroreductase, NTRA, Os02g0815500, Os02G57040, OsGSNOR, PmFLD1, PmGSNOR, S-nitrosoglutathione reductase, SA0UHSC_00833, SFA1, SlGSNOR, SoGSNOR, Tc-GFD
BRENDA pathways: ethanol fermentation; formaldehyde oxidation
KEGG pathways: Biosynthesis of secondary metabolites; Fatty acid degradation; Glycolysis / Gluconeogenesis; Methane metabolism; Microbial metabolism in diverse environments; Pyruvate metabolism
MetaCyc pathways: acetaldehyde biosynthesis I; acetylene degradation (anaerobic); ethanol degradation I; ethanol degradation II; ethanolamine utilization; formaldehyde oxidation II (glutathione-dependent); heterolactic fermentation; mixed acid fermentation; protein S-nitrosylation and denitrosylation; pyruvate fermentation to ethanol I; pyruvate fermentation to ethanol II; pyruvate fermentation to ethanol III; superpathway of fermentation (Chlamydomonas reinhardtii)
Protein in Homo sapiens: studied in [Yang 1997, Goodman 1971, Uotila 1981, Uotila 1980, Uotila 1979b, Uotila 1974, Sanghani 2000, Sanghani 2002a, Sanghani 2002b, Sanghani 2003, Sanghani 2006, Jelski 2008, Jelski 2007, Staab 2008a, Staab 2008b, Que 2009, Staab 2009, Bateman 2008, Sanghani 2009]; class II alcohol dehydrogenase [Estonius 1994, Fernandez 1997]; ADH5 (P11766) [Fontana 2019, Barnett 2018]

References:
[Yang 1997] Yang, Z.N.; Bosron, W.F.; Hurley, T.D. Structure of human chi chi alcohol dehydrogenase: a glutathione-dependent formaldehyde dehydrogenase (1997), J. Mol. Biol., 265, 330-343.
[Estonius 1994] Estonius, M.; Hoeoeg, J.O.; Danielsson, O.; Joernvall, H. Residues specific for class III alcohol dehydrogenase. Site-directed mutagenesis of the human enzyme (1994), Biochemistry, 33, 15080-15085.
[Goodman 1971] Goodman, J.I.; Tephly, T.R. A comparison of rat and human liver formaldehyde dehydrogenase (1971), Biochim. Biophys. Acta, 252, 489-505.
[Uotila 1981] Uotila, L.; Koivusalo, M. Formaldehyde dehydrogenase (1981), Methods Enzymol., 77, 314-320.
[Uotila 1980] Uotila, L.; Mannervik, B. Product inhibition studies of human liver formaldehyde dehydrogenase (1980), Biochim. Biophys. Acta, 616, 153-157.
[Uotila 1979b] Uotila, L.; Mannervik, B. A steady-state-kinetic model for formaldehyde dehydrogenase from human liver. A mechanism involving NAD+ and the hemimercaptal adduct of glutathione and formaldehyde as substrates and free glutathione as an allosteric activator of the enzyme (1979), Biochem. J., 177, 869-878.
[Fernandez 1997] Fernandez, M.R.; Biosca, J.A.; Martinez, M.C.; Achkor, H.; Farres, J.; Pares, X. Formaldehyde dehydrogenase from yeast and plant: implications for the general functional and structural significance of class III alcohol dehydrogenase (1997), Adv. Exp. Med. Biol., 414, 373-381.
[Uotila 1974] Uotila, L.; Koivusalo, M. Formaldehyde dehydrogenase from human liver. Purification, properties, and evidence for the formation of glutathione thiol esters by the enzyme (1974), J. Biol. Chem., 249, 7653-7663.
[Sanghani 2000] Sanghani, P.C.; Stone, C.L.; Ray, B.D.; Pindel, E.V.; Hurley, T.D.; Bosron, W.F. Kinetic mechanism of human glutathione-dependent formaldehyde dehydrogenase (2000), Biochemistry, 39, 10720-10729.
[Sanghani 2002a] Sanghani, P.C.; Robinson, H.; Bosron, W.F.; Hurley, T.D. Human glutathione-dependent formaldehyde dehydrogenase. Structures of apo, binary, and inhibitory ternary complexes (2002), Biochemistry, 41, 10778-10786.
[Sanghani 2002b] Sanghani, P.C.; Bosron, W.F.; Hurley, T.D. Human glutathione-dependent formaldehyde dehydrogenase. Structural changes associated with ternary complex formation (2002), Biochemistry, 41, 15189-15194.
[Sanghani 2003] Sanghani, P.C.; Robinson, H.; Bennett-Lovsey, R.; Hurley, T.D.; Bosron, W.F. Structure-function relationships in human class III alcohol dehydrogenase (formaldehyde dehydrogenase) (2003), Chem. Biol. Interact., 143-144, 195-200.
[Sanghani 2006] Sanghani, P.C.; Davis, W.I.; Zhai, L.; Robinson, H. Structure-function relationships in human glutathione-dependent formaldehyde dehydrogenase. Role of Glu-67 and Arg-368 in the catalytic mechanism (2006), Biochemistry, 45, 4819-4830.
[Jelski 2008] Jelski, W.; Zalewski, B.; Szmitkowski, M. The activity of class I, II, III, and IV alcohol dehydrogenase (ADH) isoenzymes and aldehyde dehydrogenase (ALDH) in liver cancer (2008), Digest. Dis. Sci., 53, 2550-2555.
[Jelski 2007] Jelski, W.; Chrostek, L.; Szmitkowski, M. The activity of class I, II, III, and IV of alcohol dehydrogenase isoenzymes and aldehyde dehydrogenase in pancreatic cancer (2007), Pancreas, 35, 142-146.
[Staab 2008a] Staab, C.A.; Alander, J.; Brandt, M.; Lengqvist, J.; Morgenstern, R.; Grafstroem, R.C.; Hoeoeg, J.O. Reduction of S-nitrosoglutathione by alcohol dehydrogenase 3 is facilitated by substrate alcohols via direct cofactor recycling and leads to GSH-controlled formation of glutathione transferase inhibitors (2008), Biochem. J., 413, 493-504.
[Staab 2008b] Staab, C.A.; Hellgren, M.; Hoeoeg, J.O. Medium- and short-chain dehydrogenase/reductase gene and protein families: Dual functions of alcohol dehydrogenase 3: implications with focus on formaldehyde dehydrogenase and S-nitrosoglutathione reductase activities (2008), Cell. Mol. Life Sci., 65, 3950-3960.
[Que 2009] Que, L.G.; Yang, Z.; Stamler, J.S.; Lugogo, N.L.; Kraft, M. S-nitrosoglutathione reductase: an important regulator in human asthma (2009), Am. J. Respir. Crit. Care Med., 180, 226-231.
[Staab 2009] Staab, C.A.; Hellgren, M.; Grafstroem, R.C.; Hoeoeg, J.O. Medium-chain fatty acids and glutathione derivatives as inhibitors of S-nitrosoglutathione reduction mediated by alcohol dehydrogenase 3 (2009), Chem. Biol. Interact., 180, 113-118.
[Bateman 2008] Bateman, R.L.; Rauh, D.; Tavshanjian, B.; Shokat, K.M. Human carbonyl reductase 1 is an S-nitrosoglutathione reductase (2008), J. Biol. Chem., 283, 35756-35762.
[Sanghani 2009] Sanghani, P.C.; Davis, W.I.; Fears, S.L.; Green, S.L.; Zhai, L.; Tang, Y.; Martin, E.; Bryan, N.S.; Sanghani, S.P. Kinetic and cellular characterization of novel inhibitors of S-nitrosoglutathione reductase (2009), J. Biol. Chem., 284, 24354-24362.
[Fontana 2019] Fontana, K.; Onukwue, N.; Sun, B.L.; Lento, C.; Ventimiglia, L.; Nikoo, S.; Gauld, J.W.; Wilson, D.J.; Mutus, B. Evidence for an allosteric S-nitrosoglutathione binding site in S-nitrosoglutathione reductase (GSNOR) (2019), Antioxidants (Basel), 8, 545 .
[Barnett 2018] Barnett, S.D.; Smith, C.R.; Ulrich, C.C.; Baker, J.E.; Buxton, I.L.O. S-Nitrosoglutathione reductase underlies the dysfunctional relaxation to nitric oxide in preterm labor (2018), Sci. Rep., 8, 5614 .